MAP2K1 (Homo sapiens): relations recorded in Comparative Toxicogenomics Database
Pathway Commons computed the links between genes from records about chemicals. Many just mean that two genes share a chemical or a treatment in the cited papers.

MAP2K1 changes the state of CASP3 [PMID 15548677, 15850772]; CXCL8 [PMID 22048642]; JUN [PMID 27087131, 27634460]; MAPK1 [PMID 1330321, 1381507, 3287375, 7559390, 7651428, 7898932 and 983 more]; MAPK3 [PMID 1330321, 1381507, 1835084, 3287375, 7535768, 7559390 and 1109 more]; RELA [PMID 27087131].
MAP2K1 controls expression of ATF3 [PMID 16079301]; BTRC [PMID 34963561]; CDKN1A [PMID 21642427]; ELK1 [PMID 21642427]; FAS [PMID 19720122]; FASLG [PMID 19720122]; IL6 [PMID 18209571]; MIR22 [PMID 37451322]; MMP9 [PMID 26514923, 27087131, 27634460]; PLAUR [PMID 19782465, 25069788]; PPARG [PMID 16945329]; PPP2CA [PMID 23288922]; PTGS2 [PMID 22288910]; RAD51 [PMID 21810436]; SP1 [PMID 34963561]; XRCC1 [PMID 26046675].
MAP2K1 has its expression controlled by IGF1R [PMID 23094148].
MAP2K1 has its state changed by EGF; IL6 [PMID 7871433, 8388392, 8934572, 9488469, 9632795, 10409724 and 2 more]; MRAS [PMID 11943669]; NPPA; PIN1 [PMID 20479004]; TNF.
MAP2K1 is affected by (+)-catechin [PMID 15465739, 21882252]; (20R)-protopanaxadiol [PMID 31805304]; 17beta-estradiol [PMID 12154049, 14664709, 15598610, 15615701, 22574217, 23094148 and 2 more]; 17beta-hydroxy-5alpha-androstan-3-one [PMID 15466214]; 2,2',4,4'-Tetrabromodiphenyl ether [PMID 31675489]; 2,3,7,8-tetrachlorodibenzodioxine [PMID 15313166]; 2,4,6-tribromophenol [PMID 31675489]; 2-(2-amino-3-methoxyphenyl)chromen-4-one [PMID 11028503, 12663507, 14536030, 15179185, 15184045, 15242773 and 17 more]; 2-methylcholine [PMID 21179406]; 3',5'-cyclic GMP [PMID 18225537]; 3,3',5,5'-tetrabromobisphenol A [PMID 31675489]; 4,4'-sulfonyldiphenol [PMID 34186270]; 4-(N-nitrosomethylamino)-1-(3-pyridyl)butan-1-one [PMID 21882252]; 5-aza-2'-deoxycytidine [PMID 17785578]; Antrocin [PMID 36565974]; Arsenic Trioxide [PMID 11304686, 20592496, 20615082, 22521957, 28454374]; Bisphenol B [PMID 34186270]; Copper [PMID 30911355]; Dasatinib [PMID 23825585]; Flavonoids analog [PMID 15465739]; Glyphosate [PMID 31295307]; N-acetyl-L-cysteine [PMID 18703135]; PhIP [PMID 22307971]; Resveratrol [PMID 12154049, 15615701, 15698585, 16761963]; Sulfates [PMID 25395096].
MAP2K1 is affected by U0126 [PMID 10998351, 11511524, 14654170, 15093545, 15331595, 15375559 and 13 more]; acetylsalicylic acid [PMID 20457246]; acrolein [PMID 32699268]; adenosine [PMID 34070360]; afimoxifene [PMID 12154049]; aflatoxin B1 [PMID 27153756, 30157460, 34396909]; all-trans-retinoic acid [PMID 18098270, 19038232, 20615082]; alpha-mangostin [PMID 28722351]; alpha-pinene [PMID 32699268]; anethole [PMID 10871845]; anthranilic acid [PMID 18393446]; antimonite [PMID 32076005]; arsenic acid [PMID 14674888]; arsenite(3-) [PMID 14674888]; azathioprine [PMID 12697733]; benzo[a]pyrene [PMID 21882252, 27901495, 30157460]; bicalutamide [PMID 15466214]; bisphenol A [PMID 29275510, 30816183, 31601247, 31675489, 32528016, 34947998]; bortezomib [PMID 12893773]; cadmium atom [PMID 14499349, 20153348]; cadmium dichloride [PMID 11858940, 18703135, 32512071]; cannabidiol [PMID 30096889, 32992648]; capsaicin [PMID 19502594]; celecoxib [PMID 16123214]; chelator [PMID 30911355].
MAP2K1 is affected by chenodeoxycholic acid [PMID 32152650]; chloropicrin [PMID 28476498]; cisplatin [PMID 21444628, 27514524]; cobalt dichloride [PMID 19376846, 24386269]; cocaine [PMID 12629581]; copper(II) sulfate [PMID 10564177, 19549813]; cordycepin [PMID 34070360]; crocidolite asbestos [PMID 18314537, 24160326]; cyclosporin A [PMID 25562108, 32152650]; deguelin [PMID 19139008, 19336726]; deoxycholic acid [PMID 32152650]; dexamethasone [PMID 10807665]; dieldrin [PMID 15888667]; diethylstilbestrol [PMID 15766595, 16636312, 25575267]; dimethyl sulfoxide [PMID 31265865]; dioxygen [PMID 32992648]; disodium selenite [PMID 16705456]; diuron [PMID 35967413]; doxorubicin [PMID 17974986, 29803840]; endosulfan [PMID 15888667]; etacrynic acid [PMID 14556662]; ethyl methanesulfonate [PMID 23649840]; gallic acid [PMID 21420233]; geldanamycin [PMID 19167484]; genistein [PMID 19038232].
MAP2K1 is affected by glycochenodeoxycholic acid [PMID 32152650]; glycocholic acid [PMID 32152650]; glycodeoxycholic acid [PMID 32152650]; heptachlor [PMID 9704902, 15888667]; hexachlorocyclohexane [PMID 15888667]; hyaluronic acid [PMID 12402308]; hydrogen peroxide [PMID 15242773, 19038233]; ivermectin [PMID 32959892]; lead diacetate [PMID 11861786]; lead(0) [PMID 19133285]; lipopolysaccharide [PMID 19010997, 21247645]; lycopene [PMID 16886892]; mercaptopurine [PMID 12697733]; methylarsonous acid [PMID 20886546]; mifepristone [PMID 10807665]; ochratoxin A [PMID 25002221]; ozone [PMID 32699268, 32992648, 35430440]; paclitaxel [PMID 18098270]; phorbol 13-acetate 12-myristate [PMID 11861786, 20479004, 37806080]; phosphate [PMID 16763222]; polyphenol [PMID 15465739]; pyocyanine [PMID 24015256]; quercetin [PMID 27514524]; quinoline [PMID 18393446]; quinomethionate [PMID 15387888].
MAP2K1 is affected by rottlerin [PMID 15949478]; sirolimus [PMID 15767555]; sodium arsenite [PMID 10564177, 11943669, 12016162, 17384772, 24431212, 29319823 and 2 more]; sorafenib [PMID 17341847, 18200035, 19139124, 21187475]; sunitinib [PMID 31533062]; tamoxifen [PMID 20479004]; teriflunomide [PMID 9973483]; toosendanin [PMID 23111283]; trichostatin A [PMID 28542535]; urethane [PMID 28818685]; vanadyl sulfate [PMID 10564177, 11943669]; volatile organic compound [PMID 32699268]; vorinostat [PMID 12893773]; zinc sulfate [PMID 10564177, 11943669].
MAP2K1 is in a complex with KSR2; PIN1.